Biotin biosynthesis in Nitrobacter hamburgensis (strain DSM 10229 / NCIMB 13809 / X14)

Class: Cofactor biosynthesis

Sub-pathway: biotin from 7,8-diaminononanoate
Step 1 of 2: ATP-dependent dethiobiotin synthetase BioD, gene bioD (Nham_2815), UniProt Q1QJL1, EC 6.3.3.3
  (7R,8S)-7,8-diammoniononanoate + CO2 + ATP = (4R,5S)-dethiobiotin + ADP + phosphate + 3 H(+) [RHEA:15805]
  Cofactors: Mg(2+)
  Location: Cytoplasm
  Evidence for the pathway: by sequence model
Step 2 of 2: Biotin synthase, gene bioB (Nham_0277), UniProt Q1QRH1, EC 2.8.1.6
  (4R,5S)-dethiobiotin + (sulfur carrier)-SH + 2 reduced [2Fe-2S]-[ferredoxin] + 2 S-adenosyl-L-methionine = (sulfur carrier)-H + biotin + 2 5'-deoxyadenosine + 2 L-methionine + 2 oxidized [2Fe-2S]-[ferredoxin] [RHEA:22060]
  Cofactors: [4Fe-4S] cluster, [2Fe-2S] cluster
  Evidence for the pathway: by sequence model
